Compound: Monoterpenol acetate ester
KEGG compound C03707

## Properties
- Formula: C2H3O2R

## Reactions
- Acetyl-CoA + Monoterpenol <=> CoA + Monoterpenol acetate ester (R03017, EC 2.3.1.69)

## Comment
- Generic compound in reaction hierarchy
- R = monoterpenyl group

## Cross-references
- PubChem: 6475
